EPO: innate immunity interactions
Curated in InnateDB. Organism: Homo sapiens.

- EPO interacts with RB1 (physical association; EPO dna). chromatin immunoprecipitation assays, epithelial cell, liver cancer cell, PMID 15674338
- EPO interacts with RB1 (physical association; RB1 dna, EPO dna). chromatin immunoprecipitation assays, epithelial cell, liver cancer cell, PMID 15674338
- EPOR interacts with EPO (physical association). affinity chromatography technology, PMID 17327410; x-ray crystallography, PMID 21889455
- EPOR physically interacts with EPO (physical interaction; EPO dna). x-ray crystallography, PMID 9774108; biochemical, PMID 10318834; biochemical, PMID 9030560; biochemical, PMID 8662939; pull down, PMID 10318834; pull down, PMID 9808045; x-ray crystallography, PMID 10388848
- HIF1A interacts with EPO (physical association; EPO dna). unspecified method, PMID 17085541; chromatin immunoprecipitation assays, epithelial cell, liver cancer cell, PMID 15674338
- Sim2 interacts with EPO (physical association; EPO dna). chromatin immunoprecipitation assay, epithelial cell, embryonic kidney cell line, PMID 11782478